Organism: Homo sapiens
Source: PhosphoSitePlus regulatory sites

Modified sites with a known effect (4):
- K35 acetylation: LELEPEAkKLCAKGS | process: DNA repair, induced | note: SIRT6 as a critical factor in the regulation of the process of UV-induced DNA damage repair | PMID 32789493
- K35 ubiquitylation: LELEPEAkKLCAKGS | process: DNA repair, induced | note: SIRT6 as a critical factor in the regulation of the process of UV-induced DNA damage repair | PMID 32789493
- K77 acetylation: VRTLHQHkLGRASWP | process: DNA repair, induced | note: SIRT6 as a critical factor in the regulation of the process of UV-induced DNA damage repair | PMID 32789493
- K77 ubiquitylation: VRTLHQHkLGRASWP | process: DNA repair, induced | note: SIRT6 as a critical factor in the regulation of the process of UV-induced DNA damage repair | PMID 32789493

Protein: DDB2 (damage specific DNA binding protein 2)
Protein type: DNA repair, damage
UniProt: Q92466
